4-nonylphenol
Rutilus rutilus, Comparative Toxicogenomics Database, MeSH C041594

4-nonylphenol results in increased expression of mRNA:
- ESR1 (PMID 26032098)
